L-homocysteine biosynthesis in Bordetella pertussis (strain Tohama I / ATCC BAA-589 / NCTC 13251)

Class: Amino-acid biosynthesis

Sub-pathway: L-homocysteine from S-adenosyl-L-homocysteine
Step 1 of 1: Adenosylhomocysteinase, gene ahcY (BP3068), UniProt Q7VUL8, EC 3.13.2.1
  S-adenosyl-L-homocysteine + H2O = L-homocysteine + adenosine [RHEA:21708]
  Cofactors: NAD(+)
  Location: Cytoplasm
  Evidence for the pathway: by sequence model
